# benperidol
Type: synthetic organic, approved drug

Targets:
D2 receptor [DRD2] (antagonist; pKi 10.6; human; PMID 9577836)
D4 receptor [DRD4] (antagonist; pKi 10.2; human; PMID 9577836)